# CIN85 complex (CIN85, CRK, BCAR1, CBL, PIK3R1, GRB2, SOS1)

Organism: Homo sapiens

## Subunits
Breast cancer anti-estrogen resistance protein 1 (BCAR1, UniProt P56945). Docking protein which plays a central coordinating role for tyrosine kinase-based signaling related to cell adhesion. Implicated in induction of cell migration. Overexpression confers antiestrogen resistance on breast cancer cells.
E3 ubiquitin-protein ligase CBL (CBL, UniProt P22681), EC 6.3.2.-. Participates in signal transduction in hematopoietic cells. Adapter protein that functions as a negative regulator of many signaling pathways that start from receptors at the cell surface. Acts as an E3 ubiquitin-protein ligase, which accepts ubiquitin from specific E2 ubiquitin-conjugating enzymes, and then transfers it to substrates promoting their degradation by the proteasome. Recognizes activated receptor tyrosine kinases, including PDGFA, EGF and CSF1, and terminates signaling
Adapter molecule crk (CRK, UniProt P46108). The Crk-I and Crk-II forms differ in their biological activities. Crk-II has less transforming activity than Crk-I. Crk-II mediates attachment-induced MAPK8 activation, membrane ruffling and cell motility in a Rac-dependent manner. Involved in phagocytosis of apoptotic cells and cell motility via its interaction with DOCK1 and DOCK4. May regulate the EFNA5-EPHA3 signaling.
Growth factor receptor-bound protein 2 (GRB2, UniProt P62993). Isoform GRB3-3 does not bind to phosphorylated epidermal growth factor receptor (EGFR) but inhibits EGF-induced transactivation of a RAS-responsive element. Isoform GRB3-3 acts as a dominant negative protein over GRB2 and by suppressing proliferative signals, may trigger active programmed cell death
Phosphatidylinositol 3-kinase regulatory subunit alpha (PIK3R1, UniProt P27986). Binds to activated (phosphorylated) protein-Tyr kinases, through its SH2 domain, and acts as an adapter, mediating the association of the p110 catalytic unit to the plasma membrane. Necessary for the insulin-stimulated increase in glucose uptake and glycogen synthesis in insulin-sensitive tissues
SH3 domain-containing kinase-binding protein 1 (SH3KBP1, UniProt Q96B97). Adapter protein involved in regulating diverse signal transduction pathways. Involved in the regulation of endocytosis and lysosomal degradation of ligand-induced receptor tyrosine kinases, including EGFR and MET/hepatocyte growth factor receptor, through a association with CBL and endophilins. The association with CBL, and thus the receptor internalization, may inhibited by an interaction with PDCD6IP and/or SPRY2. Involved in regulation of ligand-dependent endocytosis of the IgE receptor. Attenuates phosphatidylinositol 3-kinase activity by interaction with its regulatory subunit (By similarity). May be involved in regulation of cell adhesion; promotes the interaction between TTK2B and PDCD6IP. May be involved in the regulation of cellular stress response via the MAPK pathways through its interaction with MAP3K4. Is involved in modulation of tumor necrosis factor mediated apoptosis. Plays a role in the regulation of cell morphology and cytoskeletal organization. Required in the control of cell shape and migration.
Son of sevenless homolog 1 (SOS1, UniProt Q07889). Promotes the exchange of Ras-bound GDP by GTP